Left side:
- pregn-5-ene-3,20-dione: CHEBI:63837; formula C21H30O2, charge 0; SMILES CC(=O)[C@H]1CC[C@H]2[C@@H]3CC=C4CC(=O)CC[C@]4(C)[C@H]3CC[C@]12C
Right side:
- progesterone: CHEBI:17026; formula C21H30O2, charge 0; SMILES CC(=O)[C@H]1CC[C@H]2[C@@H]3CCC4=CC(=O)CC[C@]4(C)[C@H]3CC[C@]12C
Reaction SMILES (left to right): [H][C@@]12CC=C3CC(=O)CC[C@]3(C)[C@@]1([H])CC[C@]1(C)[C@@H](C(C)=O)CC[C@@]21[H]>>[H][C@@]12CCC3=CC(=O)CC[C@]3(C)[C@@]1([H])CC[C@]1(C)[C@@H](C(C)=O)CC[C@@]21[H]
Status: approved, chemically balanced.

Enzymes curated in Swiss-Prot (13 proteins, 7 organisms):
- Homo sapiens (Human): HSD3B1, 3 beta-hydroxysteroid dehydrogenase/Delta 5-->4-isomerase type 1 (P14060; experimental; PMID:1401999); HSD3B2, 3 beta-hydroxysteroid dehydrogenase/Delta 5-->4-isomerase type 2 (P26439; physiological direction left-to-right; experimental; PMID:25322271); GSTA3, Glutathione S-transferase A3 (Q16772; physiological direction left-to-right; experimental; PMID:11418619)
- Mycobacterium tuberculosis (strain ATCC 25618 / H37Rv): Rv1106c, 3 beta-hydroxysteroid dehydrogenase/Delta 5-->4-isomerase (P9WQP7; physiological direction left-to-right; experimental; PMID:17630785)
- Rattus norvegicus (Rat): Gsta3, Glutathione S-transferase alpha-3 (P04904; physiological direction left-to-right; by similarity); Hsd3b1, 3 beta-hydroxysteroid dehydrogenase/Delta 5-->4-isomerase type 1 (P22071; experimental; PMID:1537836)
- Macaca mulatta (Rhesus macaque): HSD3B1, 3 beta-hydroxysteroid dehydrogenase/Delta 5-->4-isomerase type 1 (P27365; by similarity)
- Mesocricetus auratus (Golden hamster): HSD3B1, 3 beta-hydroxysteroid dehydrogenase/Delta 5-->4-isomerase type 1 (Q60555; by similarity); HSD3B2, 3 beta-hydroxysteroid dehydrogenase/Delta 5-->4-isomerase type 2 (Q64421; physiological direction left-to-right; by similarity)
- Mus musculus (Mouse): Hsd3b1, 3 beta-hydroxysteroid dehydrogenase/Delta 5-->4-isomerase type 1 (P24815; by similarity); Hsd3b2, 3 beta-hydroxysteroid dehydrogenase/Delta 5-->4-isomerase type 2 (P26149; physiological direction left-to-right; by similarity); Gsta3, Glutathione S-transferase A3 (P30115; physiological direction left-to-right; by similarity)
- Mycobacterium tuberculosis (strain CDC 1551 / Oshkosh): MT1137, 3 beta-hydroxysteroid dehydrogenase/Delta 5-->4-isomerase (P9WQP6; physiological direction left-to-right; by similarity)

Literature: PMID:11418619, PMID:25322271, PMID:17630785, PMID:1401999

These participants make up RHEA:43928: pregn-5-ene-3,20-dione = progesterone
Gene Ontology function: GO:0004769 steroid Delta-isomerase activity
Cross-references: Reactome R-HSA-193052.3
Specific form of: a 3-oxo-Delta(5)-steroid = a 3-oxo-Delta(4)-steroid (RHEA:14709)
